Molecular mechanism of lateral bud differentiation of Pinus massoniana based on high-throughput sequencing
Molecular mechanism of lateral bud differentiation of Pinus massoniana based on high-throughput sequencing. Hu Chen, et al. Sci Rep. 2021;11:9033. PMC8079368, F4

Analysis of hormonal metabolic pathways of differentially expressed genes (DEGs) involved in lateral bud differentiation. (a) Auxin synthesis pathway; (b) Abscisic acid synthesis pathway; (c) Cytokinin synthesis pathway; (d) Jasmonic acid synthesis pathway; (d) Metabolic pathway of gibberellin, ethylene, brassinosteroid, and salicylic acid. The FPKM ratio of unigene expression was represented on a logarithmic scale for each treatment (T, L, K). Red indicated that a gene was up-regulated at that stage, whereas green indicated down-regulated expression. The heat map was conducted by morpheus (https://software.broadinstitute.org/morpheus/).

Candidate Homo sapiens genes, from OCR of the figure and alias matching: PKM, BIN2, TF
